ferrodoxin (reduced form 4:2) (cpd17017) in ModelSEED biochemistry

formula Fe8S8X, charge 0, mass 705.0

Formed in:
- 2 NADPH + 2 S-Adenosyl-L-methionine + CoproporphyrinogenIII + 2 ferrodoxin (oxidized form 4:2) <=> 2 NADP + 2 CO2 + 2 L-Methionine + 2 H+ + ProtoporphyrinogenIX + 2 5'-Deoxyadenosine + 2 ferrodoxin (reduced form 4:2) (rxn13682)
Consumed in:
- NADP + H+ + ferrodoxin (reduced form 4:2) <=> NADPH + ferrodoxin (oxidized form 4:2) (rxn13705, EC 1.18.1.2)